BMP4 (bone morphogenetic protein 4)
Homo sapiens, CollecTRI2

Regulator class: other regulator or complex
Content: signed links from curated resources and from text mining of abstracts (ExTRI2); counts in brackets are statements of an increase or a decrease

Activated targets (11):
- ALPL (alkaline phosphatase, biomineralization associated): GOA; PMID 15516325
- BMP2 (bone morphogenetic protein 2): GOA; PMID 15516325
- BMPER (BMP binding endothelial regulator): GOA; PMID 28124060
- FGF2 (fibroblast growth factor 2): GOA; PMID 28124060
- HAMP (hepcidin antimicrobial peptide): GOA
- HAND1 (heart and neural crest derivatives expressed 1): GOA
- HAND2 (heart and neural crest derivatives expressed 2): GOA
- PITX2 (paired like homeodomain 2): GOA
- RUNX2 (RUNX family transcription factor 2): GOA; PMID 15516325
- SEMA3C (semaphorin 3C): GOA
- SPP1 (secreted phosphoprotein 1): GOA; PMID 15516325

Repressed targets (2):
- BMP7 (bone morphogenetic protein 7): GOA
- THBS1 (thrombospondin 1): GOA
